Organism: Bos taurus
Type: enzyme
General function: Amino acid transport and metabolism

Associated metabolites
Pyridoxal 5'-phosphate

Protein: NFS1 protein (gene NFS1, UniProt A5PKG4, BMDBP01368)